Relations of Homo sapiens MAGI2 in Comparative Toxicogenomics Database, through Pathway Commons
This database curates links between chemicals and genes. Its gene-to-gene pairs are inferred by rule, often only because both genes are linked to the same chemical, so the cited papers may not show a direct effect.

MAGI2 has its expression controlled by NOG [PMID 27188386].
MAGI2 has its state changed by CXCL8 [PMID 25435355, 28238931]; HSPA1A [PMID 25435355, 31730894].
MAGI2 is affected by Aflatoxin B2 alpha [PMID 30157460]; Arsenic [PMID 25304211]; CGP 52608 [PMID 28238834]; Didecyldimethylammonium [PMID 32763356]; N-methyl-4-phenylpyridinium [PMID 24810058]; Selenium [PMID 19244175]; Tungsten carbide [PMID 20105288]; aflatoxin B1 [PMID 21632981, 22100608, 27153756, 30157460]; all-trans-retinoic acid [PMID 21934132]; aristolochic acid A [PMID 33212167]; arsenite(3-) [PMID 23974009]; belinostat [PMID 26272509, 27188386]; benzo[a]pyrene [PMID 20106945, 21632981, 21871943, 25435355, 27901495]; benzo[a]pyrene diol epoxide I [PMID 20382639]; benzo[e]pyrene [PMID 30157460]; bisphenol A [PMID 31601247, 31715268]; bisphenol F [PMID 31601247]; butanal [PMID 26079696]; caffeine [PMID 35688186]; cobalt atom [PMID 20105288]; cobalt dichloride [PMID 20105288]; dorsomorphin [PMID 27188386]; doxorubicin [PMID 29803840]; entinostat [PMID 26272509]; fulvestrant [PMID 31601247].
MAGI2 is affected by methapyrilene [PMID 30157460]; methylmercury chloride [PMID 28001369]; nickel atom [PMID 24768652, 25583101]; panobinostat [PMID 26272509, 27188386]; paracetamol [PMID 22230336]; perfluorononanoic acid [PMID 25812627]; perfluorooctanoic acid [PMID 25812627]; phenylmercury acetate [PMID 27188386]; quercetin [PMID 21632981]; sodium arsenite [PMID 28589171]; thimerosal [PMID 27188386]; trichostatin A [PMID 24935251]; valproic acid [PMID 23179753, 24383497, 24935251, 25979313, 26272509, 27188386 and 2 more].
MAGI2 is in a complex with RORA.